Organism: Homo sapiens
Source: CORUM
Cell line: human A2780 cells, OVCAR3 human adenocarcinoma cells, ovarian cancer patients
Purification: far western blotting; western blot
Reference: PMID 21520077

Subunits (2):
- TUBB3 (tubulin beta 3 class III): Tubulin beta-3 chain
- GBP1 (guanylate binding protein 1): Guanylate-binding protein 1

Complex: GBP1-TUBB3 complex
TUBB3 function is linked to two GTPases: guanylate-binding protein 1 (GBP1), which activates its function, and GNAI1, which inhibits it. PIM1 was identified as the downstream partner of GBP1, recruited into the cytoskeleton under hypoxic conditions. TUBB3 behaves as a gateway for prosurvival signals, such as PIM1, to move into the cytoskeleton. When cells are exposed to microenvironmental stressors, they activate this pathway by telling the cytoskeleton to incorporate PIM1 through GBP1 and TUBB3, which ultimately leads to drug resistance (PMID: 21520077).
Functions: GTP binding; tubulin binding
Disease: TUBB3 is a predictive biomarker in ovarian cancer and other solid tumor malignancies (PMID: 21520077).
